ARPIN-AP3S2 (Homo sapiens): relations recorded in Comparative Toxicogenomics Database

ARPIN-AP3S2 is affected by Aflatoxin B2 alpha [PMID 30157460]; acrolein [PMID 32699268]; alpha-pinene [PMID 32699268]; cisplatin [PMID 27392435]; doxorubicin [PMID 29803840]; ivermectin [PMID 32959892]; ozone [PMID 32699268]; testosterone [PMID 33359661]; volatile organic compound [PMID 32699268].